# MAGE family
Organism: Homo sapiens
Source: HGNC, mainclass

Members (36):
- MAGEA1, MAGEA10, MAGEA11, MAGEA12, MAGEA13P, MAGEA2B, MAGEA3, MAGEA4, MAGEA5P, MAGEA6, MAGEA8, MAGEA9B, MAGEB1, MAGEB10, MAGEB16, MAGEB17, MAGEB18, MAGEB2, MAGEB3, MAGEB4, MAGEB5, MAGEB6, MAGEC1, MAGEC2, MAGEC3, MAGED1, MAGED2, MAGED4, MAGEE1, MAGEE2, MAGEF1, MAGEH1, MAGEL2, NDN, NSMCE3, TRO